Curated chemical-gene interactions, Comparative Toxicogenomics Database
Organism: Rattus norvegicus

Interactions in context:
- the compound inhibits the reaction [[1-(4-(6-bromobenzo(1,3)dioxol-5-yl)-3a,4,5,9b-tetrahydro-3H-cyclopenta(c)quinolin-8-yl)ethanone binds to and results in increased activity of GPER1 protein] which results in increased expression of SLC1A2 protein] (PMID 22645130)

Compound: Quinazolines (MeSH D011799)
